Reaction: NADH + 2-methylcyclohexanone + H(+) = 2-methyl-cyclohexanol + NAD(+)
Mass and charge balanced.
Compounds:
- NADH (MNXM10; chebi:57945), C21H27N7O14P2, charge -2, SMILES NC(=O)C1=CN([C@@H]2O[C@H](COP(=O)([O-])OP(=O)([O-])OC[C@H]3O[C@@H](N4C=NC5=C4N=CN=C5N)[C@H](O)[C@@H]3O)[C@@H](O)[C@H]2O)C=CC1
- 2-methylcyclohexanone (MNXM116900; chebi:195390), C7H12O, charge 0, SMILES CC1CCCCC1=O
- H(+) (MNXM1; mnx:PROTON), H, charge 1, SMILES [H+]
- 2-methyl-cyclohexanol (MNXM35265; metacycM:CPD-10085), C7H14O, charge 0, SMILES CC1CCCCC1O
- NAD(+) (MNXM8; chebi:57540), C21H26N7O14P2, charge -1, SMILES NC(=O)C1=CC=C[N+]([C@@H]2O[C@H](COP(=O)([O-])OP(=O)([O-])OC[C@H]3O[C@@H](N4C=NC5=C4N=CN=C5N)[C@H](O)[C@@H]3O)[C@@H](O)[C@H]2O)=C1

The same reaction in each source database:
- SABIO-RK: NAD+ + 3-Methyl-2-cyclohexanol = NADH + H+ + 3-Methyl-2-cyclohexanone

Names: alcohol dehydrogenase
EC numbers: 1.1.1.1 (alcohol dehydrogenase)
Source identifiers: SABIO-RK 10764
MetaNetX MNXR130020
